# Thr_leader regulon

Organism: Mannheimia succiniciproducens MBEL55E
Source: RegPrecise 3
Regulator type: RNA regulatory element
Size: 3 genes in 1 operons
Method: comparative genomics reconstruction; positions are relative to the first gene's start codon

Regulated operons:
- thrA-thrB-thrC. Element: AACAATAGCACAATG... at -161 (score 44.5). Genes: thrA (MS1703): Aspartokinase (EC 2.7.2.4) / Homoserine dehydrogenase (EC 1.1.1.3); thrB (MS1702): Homoserine kinase (EC 2.7.1.39); thrC (MS1701): Threonine synthase (EC 4.2.3.1).

Biological process: Threonine biosynthesis
Regulator family: RF00506
Regulog: Thr_leader - Pasteurellales
